Caption: Schematic representation of the signaling cascade for neuronal degeneration, on the basis of the neuroimmunomodulation theory (12). Activation of microglia is followed by a release of pro-inflammatory mediators that finally promotes tau hypephosphorylation and its aggregation into PHF. Tau release from degenerated neurons triggers microglial reactivation, thus generating a vicious cycle in the pathway to degeneration of neuronal cells in pathological processes like Alzheimer’s disease and tauopathies.
Paper: Alzheimer´s Disease in the Perspective of Neuroimmunology. Ricardo B. Maccioni, et al. Open Neurol J. 2018;12:50-56. PMC6040210, F1
Pathway figure: Signaling cascade for neuronal degeneration
